BTG1 - PRMT1

Organism: Homo sapiens

Regulation
Protein BTG2 activates (+) BTG1 - PRMT1

Subunits
Protein BTG1 (BTG1, UniProt P62324). Anti-proliferative protein.
Protein arginine N-methyltransferase 1 (PRMT1, UniProt Q99873), EC 2.1.1.319. Arginine methyltransferase that methylates (mono and asymmetric dimethylation) the guanidino nitrogens of arginyl residues present in proteins such as ESR1, histone H2, H3 and H4, PIAS1, HNRNPA1, HNRNPD, NFATC2IP, SUPT5H, TAF15, EWS, HABP4 and SERBP1 (PubMed:16879614). Constitutes the main enzyme that mediates monomethylation and asymmetric dimethylation of histone H4 'Arg-4' (H4R3me1 and H4R3me2a, respectively), a specific tag for epigenetic transcriptional activation. Together with dimethylated PIAS1, represses STAT1 transcriptional activity, in the late phase of interferon gamma (IFN-gamma) signaling. May be involved in the regulation of TAF15 transcriptional activity, act as an activator of estrogen receptor (ER)-mediated transactivation, play a key role in neurite outgrowth and act as a negative regulator of megakaryocytic differentiation, by modulating p38 MAPK pathway. Methylates FOXO1 and retains it in the nucleus increasing its transcriptional activity. Methylates CHTOP and this methylation is critical for its 5-hydroxymethylcytosine (5hmC)-binding activity (PubMed:25284789). Methylates H4R3 in genes involved in glioblastomagenesis in a CHTOP- and/or TET1-dependent manner (PubMed:25284789).